A KEGG module

[Reaction steps]
1. Lycopene => Dihydroisopentenyldehydrorhodopin. Dimethylallyl diphosphate + Lycopene + H2O <=> Dihydroisopentenyldehydrorhodopin + Diphosphate (R12285, EC 2.5.1.150); catalysed by lycopene elongase/hydratase (dihydrobisanhydrobacterioruberin-forming) (lyeJ, K20616).
2. Dihydroisopentenyldehydrorhodopin => Isopentenyldehydrorhodopin. Dihydroisopentenyldehydrorhodopin + Acceptor <=> Isopentenyldehydrorhodopin + Reduced acceptor (R12708, EC 1.3.99.37); catalysed by 1-hydroxy-2-isopentenylcarotenoid 3,4-desaturase (crtD, K20611).
3. Isopentenyldehydrorhodopin => Dihydrobisanhydrobacterioruberin. Dimethylallyl diphosphate + Isopentenyldehydrorhodopin + H2O <=> Dihydrobisanhydrobacterioruberin + Diphosphate (R12286, EC 2.5.1.150); catalysed by lycopene elongase/hydratase (dihydrobisanhydrobacterioruberin-forming) (lyeJ, K20616).
4. Dihydrobisanhydrobacterioruberin => Bisanhydrobacterioruberin. Dihydrobisanhydrobacterioruberin + Acceptor <=> Bisanhydrobacterioruberin + Reduced acceptor (R12709, EC 1.3.99.37); catalysed by 1-hydroxy-2-isopentenylcarotenoid 3,4-desaturase (crtD, K20611).
5. Bisanhydrobacterioruberin => Monoanhydrobacterioruberin. Monoanhydrobacterioruberin <=> Bisanhydrobacterioruberin + H2O (R12712, EC 4.2.1.161); catalysed by bisanhydrobacterioruberin hydratase (cruF, K08977).
6. Monoanhydrobacterioruberin => Bacterioruberin. Bacterioruberin <=> Monoanhydrobacterioruberin + H2O (R12711, EC 4.2.1.161); catalysed by bisanhydrobacterioruberin hydratase (cruF, K08977).

[Required orthologs, block by block]
1. lycopene elongase/hydratase (dihydrobisanhydrobacterioruberin-forming) (lyeJ, K20616)
2. 1-hydroxy-2-isopentenylcarotenoid 3,4-desaturase (crtD, K20611)
3. bisanhydrobacterioruberin hydratase (cruF, K08977)

[Logical definition]
K20616 K20611 K08977

This module is Bacterioruberin biosynthesis, archaea, lycopene => bacterioruberin.
KEGG module M01041
Type: Pathway module

[Pathways]
  Carotenoid biosynthesis (map00906)
  Metabolic pathways (map01100)
  Biosynthesis of secondary metabolites (map01110)
